Curated chemical-gene interactions, Comparative Toxicogenomics Database
Organism: Cavia porcellus

Interactions in context:
- the compound binds to and results in increased activity of AHR protein (PMID 17283379)
- [the compound binds to and results in increased activity of AHR protein] results in increased activity of [AHR protein binds to ARNT protein] (PMID 17283379)

Compound: Itraconazole (MeSH D017964)
